Pathway figure: Heatmap profiles of transcripts involved in the resveratrol biosynthetic pathway
Paper: Water Deficit Increases Stilbene Metabolism in Cabernet Sauvignon Berries. Laurent G. Deluc, et al. J Agric Food Chem. 2011 Jan 12;59(1):289-297. PMC3015458, Figure 2

Caption: Heatmap profiles of transcripts involved in the resveratrol biosynthetic pathway. Each box represents a different developmental stage of berry development for each probe set and corresponds to the log2 of the ratio between the intensity value obtained in WD conditions and the intensity value in WW conditions. Cabernet Sauvignon is on the top row of boxes and Chardonnay is on the bottom row (see the key of white boxes in the upper right-hand corner). The gene expression ratio levels are indicated by the color legend in the upper right-hand corner of the figure. (a) (1613113_at, GSVIVT00018175001- phenylalanine ammonia lyase), (b) (1610821_at, GSVIVT00023932001- cinnamate-4-hydroxylase), (c) (1616191_s_at, GSVIVT00023932001-cinnamate-4-hydroxylase), (d) (1610415_at, GSVIVT00026288001-cinnamate-3′-hydroxylase), (e) (1611265_at; GSVIVT00009148001-4-coumarate:CoA ligase), (f) (1609307_at, GSVIVG00031383001), (g) (1608009_s_at; GSVIVT00008253001, stilbene synthase), (h) (1617078_at, GSVIVT00036670001-resveratrol/hydroxycinnamic acid-O-glucosyltransferase), (i) (1607732_at, GSVIVT00037969001-chalcone synthase), (j) (1621163_at, GSVIVT00024039001-cinnamoyl-CoA reductase-like), (k) (1619513_at, GSVIVT00002938001-cinnamoyl-CoA reductase), (l) (1608094_at, GSVIVT00038153001-cinnamoyl-CoA reductase), (m) (1617632_at, GSVIVT00003032001, resveratrol-O-methyltransferase). Sk and s: preferentially expressed in skin and in seed according to the data from the Vv3 experiment in PLEXdb (http://www.plexdb.org/).
